PIH1D2: innate immunity interactions
Curated in InnateDB. Organism: Homo sapiens.

LYL1 interacts with PIH1D2 (physical association; PIH1D2 dna). chromatin immunoprecipitation array, lymphocyte, chronic myeloid leukemia cell line, PMID 18160048
PIH1D2 interacts with CREB1 (physical association; PIH1D2 dna). chromatin immunoprecipitation array, lymphocyte, chronic myeloid leukemia cell line, PMID 18160048